# sodium leak
Organism: Homo sapiens
Source: HGNC, functional category of intercellular communication
Parent category: ion channel

Members (1):
1. NALCN